# Metaraminol (INN)
KEGG drug D08192

Properties:
Formula: C9H13NO2
Exact mass: 167.0946
Mol weight: 167.20

Efficacy:
Antihypotensive, alpha-Adrenergic receptor agonist

Targets:
ADRA1
ADRA2

Pathways of the targets:
Calcium signaling pathway (hsa04020)
Neuroactive ligand-receptor interaction (hsa04080)
Adrenergic signaling in cardiomyocytes (hsa04261)
Vascular smooth muscle contraction (hsa04270)

Class:
Cardiovascular agent
DG01703  Cardiotonic
DG01702  Phenethylamine cardiotonic
DG01456  Adrenergic receptor agonist
DG01450  alpha-Adrenergic receptor agonist

Classification:
Anatomical Therapeutic Chemical (ATC) classification > C CARDIOVASCULAR SYSTEM > C01 CARDIAC THERAPY > C01C CARDIAC STIMULANTS EXCL. CARDIAC GLYCOSIDES > C01CA Adrenergic and dopaminergic agents > C01CA09 Metaraminol
Drug groups > Cardiovascular agent > DG01703  Cardiotonic > DG01702  Phenethylamine cardiotonic > DG00218  Metaraminol
Drug groups > Cardiovascular agent > DG01456  Adrenergic receptor agonist > DG01450  alpha-Adrenergic receptor agonist > DG00218  Metaraminol
Target-based classification of drugs > G Protein-coupled receptors > Rhodopsin family > Adrenaline > ADRA1
Target-based classification of drugs > G Protein-coupled receptors > Rhodopsin family > Adrenaline > ADRA2

Comment:
Phenethylamine derivative
Same as: C07146
ATC code: C01CA09
Chemical structure group: DG00218

Cross-references:
CAS: 54-49-9
PubChem: 96024882
ChEBI: 6794
LigandBox: D08192
J-GLOBAL: J4.155F
